Complex: SNARE complex (Vamp2, Snap25, Stx1a, Syt1, Cplx2)
Species: Rattus norvegicus
Database: CORUM
Description: SNARE (N-ethylmaleimide-sensitive factor attachment protein receptor) complexes are responsible for membrane fusion in the secretory pathway.
Functions: vesicle fusion; synaptic vesicle transport; synaptic vesicle exocytosis
Cell line: brain
Purification: cosedimentation through density gradients
Reference: PMID 10051208

Subunits (5):
- Cplx2 (complexin 2): Complexin-2
- Snap25 (synaptosome associated protein 25): Synaptosomal-associated protein 25
- Stx1a (syntaxin 1A): Syntaxin-1A
- Syt1 (synaptotagmin 1): Synaptotagmin-1
- Vamp2 (vesicle-associated membrane protein 2): Vesicle-associated membrane protein 2
